Hypothetical schematic model for a novel oncogenic mechanism of G0S2
G0/G1 Switch 2 Induces Cell Survival and Metastasis through Integrin-Mediated Signal Transduction in Human Invasive Breast Cancer Cells. Eunah Cho, et al. Biomol Ther (Seoul). 2019 Nov;27(6):591-602. PMC6824625, F9

Hypothetical schematic model for a novel oncogenic mechanism of G0S2. G0S2-induced invasive phenotypes seem to be related to integrin-mediated FAK-Src and ERK1/2 signaling and inactivation of the Hippo pathway, subsequently leading to alteration in expressions of E-cadherin, β-catenin, MMPs, and cytokines.

Text mining of the figure suggests these Homo sapiens genes: CDH1, MMP2, MMP9, G0S2, SRC, IL6, PDK1, YAP1, LATS1, CTNNB1
Text mining of the figure suggests these Mus musculus genes: Cdh1, Mmp2, Mmp9, G0s2, Src, Il6, Pdk1, Yap1, Lats1, Ctnnb1
